Pathway: L-glutamate degradation via mesaconate pathway
Organism: Clostridium tetanomorphum

Class: Amino-acid degradation

Sub-pathway: acetate and pyruvate from L-glutamate
Step 1 of 4: Glutamate mutase epsilon subunit, gene glmE, UniProt Q05509, EC 5.4.99.1
  (2S,3S)-3-methyl-L-aspartate = L-glutamate [RHEA:12857] PMID:8051138
  Cofactors: adenosylcob(III)alamin
  Evidence for the pathway: by sequence model
Step 1 of 4: Glutamate mutase sigma subunit, gene glmS, UniProt Q05488, EC 5.4.99.1
  (2S,3S)-3-methyl-L-aspartate = L-glutamate [RHEA:12857] PMID:8051138
  Cofactors: adenosylcob(III)alamin
  Function: Catalyzes the carbon skeleton rearrangement of L-glutamate to L-threo-3-methylaspartate ((2S,3S)-3-methylaspartate).
  Evidence for the pathway: by sequence model
Step 2 of 4: Methylaspartate ammonia-lyase, UniProt Q05514, EC 4.3.1.2
  (2S,3S)-3-methyl-L-aspartate = mesaconate + NH4(+) [RHEA:12829] PMID:13630903, PMID:1420191, PMID:19670200, PMID:22614383
  Cofactors: Mg(2+)
  Regulation: Inhibited by calcium ions.
